Left side:
- N(6)-methyl-L-lysyl(20)-[histone H4]: GENERIC:15555; reactive part N(6)-methyl-L-lysine residue (CHEBI:61929, position 20)
- 2-oxoglutarate [2-oxoglutarate(2−)]: CHEBI:16810; formula C5H4O5, charge -2; SMILES O=C([O-])CCC(=O)C(=O)[O-]
- O2 [dioxygen]: CHEBI:15379; formula O2, charge 0; SMILES O=O
Right side:
- L-lysyl(20)-[histone H4]: GENERIC:15554; reactive part L-lysine residue (CHEBI:29969, position 20)
- formaldehyde: CHEBI:16842; formula CH2O, charge 0; SMILES C=O
- succinate [succinate(2−)]: CHEBI:30031; formula C4H4O4, charge -2; SMILES O=C([O-])CCC(=O)[O-]
- CO2 [carbon dioxide]: CHEBI:16526; formula CO2, charge 0; SMILES O=C=O
Reaction SMILES (left to right): *N[C@@H](CCCC[NH2+]C)C(*)=O.O=C([O-])CCC(=O)C(=O)[O-].O=O>>*N[C@@H](CCCC[NH3+])C(*)=O.[H]C([H])=O.O=C([O-])CCC(=O)[O-].O=C=O
Status: approved, chemically balanced.

Enzymes curated in Swiss-Prot (15 proteins, 5 organisms):
- Homo sapiens (Human): KDM1A, Lysine-specific histone demethylase 1A (O60341; physiological direction left-to-right; experimental; PMID:26214369); RAD23A, Lysine-specific demethylase RAD23A (P54725; physiological direction left-to-right; experimental; PMID:32209475); RAD23B, Lysine-specific demethylase RAD23B (P54727; physiological direction left-to-right; experimental; PMID:32209475); KDM7A, Lysine-specific demethylase 7A (Q6ZMT4; physiological direction left-to-right; experimental; PMID:20622853); PHF8, Histone lysine demethylase PHF8 (Q9UPP1; physiological direction left-to-right; experimental; PMID:20622853, PMID:20622854)
- Bos taurus (Bovine): RAD23A, Lysine-specific demethylase RAD23A (A3KMV2; physiological direction left-to-right; by similarity); RAD23B, Lysine-specific demethylase RAD23B (Q29RK4; physiological direction left-to-right; by similarity)
- Danio rerio (Zebrafish) (Brachydanio rerio): phf8, Histone lysine demethylase PHF8 (P0CH95; physiological direction left-to-right; by similarity)
- Mus musculus (Mouse): Rad23a, Lysine-specific demethylase RAD23A (P54726; physiological direction left-to-right; by similarity); Rad23b, Lysine-specific demethylase RAD23B (P54728; physiological direction left-to-right; by similarity); Kdm7a, Lysine-specific demethylase 7A (Q3UWM4; physiological direction left-to-right; by similarity); Kdm1a, Lysine-specific histone demethylase 1A (Q6ZQ88; physiological direction left-to-right; by similarity); Phf8, Histone lysine demethylase PHF8 (Q80TJ7; physiological direction left-to-right; by similarity)
- Rattus norvegicus (Rat): Kdm1a, Lysine-specific histone demethylase 1A (A0A8I6G2K8; physiological direction left-to-right; by similarity); Rad23b, Lysine-specific demethylase RAD23B (Q4KMA2; physiological direction left-to-right; by similarity)

Literature: PMID:32209475, PMID:20622853

These participants make up RHEA:67804: N(6)-methyl-L-lysyl(20)-[histone H4] + 2-oxoglutarate + O2 = L-lysyl(20)-[histone H4] + formaldehyde + succinate + CO2
Gene Ontology function: GO:0035575 histone H4K20 demethylase activity
Cross-references: MetaCyc RXN-20639
